Reaction: NADH (MNXM10) + H(+) (MNXM1) + 3-oxo-(6Z,9Z,12Z)-octadecatrienoyl-CoA (MNXM744484) = 3(S)-Hydroxy-6Z,9Z,12Z-Octadecatrienoyl Coenzyme A (MNXM744483) + NAD(+) (MNXM8)
Mass and charge balanced.

The same reaction in each source database:
- BiGG: H+ + Nicotinamide adenine dinucleotide - reduced + 3-Oxo-6Z,9Z,12Z-Octadecatrienoyl Coenzyme A = Nicotinamide adenine dinucleotide + 3(S)-Hydroxy-6Z,9Z,12Z-Octadecatrienoyl Coenzyme A

Names: 3-Hydroxyacyl Coenzyme A Dehydrogenase

Source identifiers: BiGG HMR_3454, BiGG RE2991X
MetaNetX MNXR158712
